EC 3.4.21.69: Protein C (activated) (BRENDA) (part 4 of 8)
Reaction: degradation of blood coagulation factors Va and VIIIa
IC50 in Homo sapiens: 0.01265 mM for N-[(2S)-2-([6-[(4-carbamimidoylbenzyl)carbamoyl]-6,7-dihydro-5H-dibenzo[a,c][7]annulen-6-yl]carbamoyl)-3-methylbutyl]glycine [De Nanteuil 2006]; 0.033 mM for N-(4-[2-[(4-carbamimidoylbenzyl)carbamoyl]-2,3-dihydro-1H-inden-2-yl]-2-cyclohexyl-4-oxobutyl)glycine (above) [De Nanteuil 2006]; 0.033 mM for N-(4-[2-[(4-carbamimidoylbenzyl)carbamoyl]-2,3-dihydro-1H-inden-2-yl]-4-oxobutyl)glycine (above) [De Nanteuil 2006]; 0.033 mM for N-[(2S)-2-([2-[(4-carbamimidoylbenzyl)amino]-1-(diphenylmethyl)-2-oxoethyl]carbamoyl)-3-methylbutyl]glycine (above) [De Nanteuil 2006]; 0.044 mM for N-(4-[2-[(4-carbamimidoylbenzyl)carbamoyl]-2,3-dihydro-1H-inden-2-yl]-2,2-dimethyl-4-oxobutyl)glycine [De Nanteuil 2006]; 0.053 mM for N-[[1-(2-[2-[(4-carbamimidoylbenzyl)carbamoyl]-2,3-dihydro-1H-inden-2-yl]-2-oxoethyl)cyclopentyl]methyl]glycine [De Nanteuil 2006]; 0.00013 mM for N-(carboxymethyl)-3-cyclohexyl-D-alanyl-4-amino-N-(4-carbamimidoylbenzyl)-D-phenylalaninamide (pH 7.4, 37°C) [Bach 2014]; 0.00026 mM for N-(carboxymethyl)-3-cyclohexyl-D-alanyl-N-(4-carbamimidoylbenzyl)-D-tyrosinamide (pH 7.4, 37°C) [Bach 2014]; 0.00047 mM for N-(carboxymethyl)-3-cyclohexyl-L-alanyl-N-(4-carbamimidoylbenzyl)argininamide (pH 7.4, 37°C) [Bach 2014]; 0.00067 mM for N-(carboxymethyl)-3-cyclohexyl-D-alanyl-N-(4-carbamimidoylbenzyl)-D-phenylalaninamide (pH 7.4, 37°C) [Bach 2014]; 0.00098 mM for [[(2R)-1-[[(2R)-1-[(4-carbamimidoylbenzyl)amino]-3-(naphthalen-2-yl)-1-oxopropan-2-yl]amino]-3-cyclohexyl-1-oxopropan-2-yl]amino]acetic acid (pH 7.4, 37°C) [Bach 2014]; 0.0011 mM for [[(2R)-1-[[(2R)-1-[(4-carbamimidoylbenzyl)amino]-3-(naphthalen-1-yl)-1-oxopropan-2-yl]amino]-3-cyclohexyl-1-oxopropan-2-yl]amino]acetic acid (pH 7.4, 37°C) [Bach 2014]; 0.0011 mM for N-(carboxymethyl)-3-cyclohexyl-D-alanyl-4-(aminomethyl)-N-(4-carbamimidoylbenzyl)phenylalaninamide (pH 7.4, 37°C) [Bach 2014]; 0.0013 mM for N-(carboxymethyl)-3-cyclohexyl-L-alanyl-N-(4-carbamimidoylbenzyl)-3-piperidin-4-ylalaninamide (pH 7.4, 37°C) [Bach 2014]; 0.0016 mM for N2-[(2S)-2-amino-2-cyclohexylacetyl]-N-(4-carbamimidoylbenzyl)argininamide (pH 7.4, 37°C) [Bach 2014]; 0.0017 mM for N-[(1S)-2-([2-[(4-carbamimidoylbenzyl)carbamoyl]-2,3-dihydro-1H-inden-2-yl]amino)-1-cyclohexyl-2-oxoethyl]glycine (pH 7.4, 37°C) [Bach 2014]; 0.0028 mM for N-(2-carboxyethyl)-3-cyclohexyl-L-alanyl-N-(4-carbamimidoylbenzyl)argininamide (pH 7.4, 37°C) [Bach 2014]; 0.0031 mM for N-[(2S)-1-[[(1S)-2-[(4-carbamimidoylbenzyl)amino]-2-oxo-1-(piperidin-4-yl)ethyl]amino]-3-cyclohexyl-1-oxopropan-2-yl]glycine (pH 7.4, 37°C) [Bach 2014]
IC50 in Homo sapiens: 0.0031 mM for N-(4-carbamimidoylbenzyl)-2-[(3-cyclohexyl-L-alanyl)amino]-4-(piperidin-4-yl)butanamide (pH 7.4, 37°C) [Bach 2014]; 0.0038 mM for N-(carboxymethyl)-3-cyclohexyl-D-alanyl-N-(4-carbamimidoylbenzyl)-4-cyanophenylalaninamide (pH 7.4, 37°C) [Bach 2014]; 0.0056 mM for N-(carboxymethyl)-3-cyclohexyl-L-alanyl-N-(4-carbamimidoylbenzyl)-3-pyrrolidin-2-yl-L-alaninamide (pH 7.4, 37°C) [Bach 2014]; 0.0092 mM for N-[(2S)-1-([1-[(4-carbamimidoylbenzyl)amino]-1-oxo-4-(piperidin-4-yl)butan-2-yl]amino)-3-cyclohexyl-1-oxopropan-2-yl]glycine (pH 7.4, 37°C) [Bach 2014]; 0.044 mM for N-(carboxymethyl)-3-cyclohexyl-L-alanyl-N-(4-carbamimidoylbenzyl)-3-pyrrolidin-2-yl-D-alaninamide (above, pH 7.4, 37°C) [Bach 2014]; 0.044 mM for N-[(1S)-2-([1-[(4-carbamimidoylbenzyl)amino]-1-oxo-4-(piperidin-4-yl)butan-2-yl]amino)-1-cyclohexyl-2-oxoethyl]glycine (above, pH 7.4, 37°C) [Bach 2014]
KM in Homo sapiens: 0.116 mM for Toluene-p-sulfonyl-Gly-Pro-Lys [Stone 1985]; 0.259 mM for D-Val-cyclohexyl-Ala-Arg [Stone 1985]; 0.345 mM for D-Val-Leu-Arg [Stone 1985]; 0.373 mM for D-Phe-pipecolyl-Arg [Stone 1985]; 0.505 mM for D-Pro-Phe-Arg [Stone 1985]; 0.528 mM for Benzyloxycarbonyl-Val-Gly-Arg [Stone 1985]; 0.606 mM for D-Ile-Pro-Arg [Stone 1985]; 0.762 mM for Toluene-p-sulfonyl-Gly-Pro-Arg [Stone 1985]; 0.00002 mM for membrane-bound factor Va [Nicolaes 1995]; 0.000196 mM for Factor VaR506Q [Nicolaes 1995]; 0.131 mM for spectrozyme PCa (pH 7.4, 37°C, mutant R74A) [Yang 2002]; 0.133 mM for spectrozyme PCa (pH 7.4, 37°C, mutant K78A) [Yang 2002]; 0.146 mM for spectrozyme PCa (pH 7.4, 37°C, mutant R75A) [Yang 2002]; 0.164 mM for spectrozyme PCa (pH 7.4, 37°C, wildtype enzyme, recombinant expressed) [Yang 2002]; 0.177 mM for spectrozyme PCa (pH 7.4, 37°C, wildtype plasma enzyme) [Yang 2002]; 0.0009 mM for S-2366 (pH 7.4, 37°C, mutant R74Q) [Friedrich 2001]; 0.00091 mM for S-2366 (pH 7.4, 37°C, wild type) [Friedrich 2001]; 0.00093 mM for S-2366 (pH 7.4, 37°C, mutant K37S/K38Q/K39Q/K62N/K63D) [Friedrich 2001]; 0.00095 mM for S-2366 (pH 7.4, 37°C, mutant K62N/K63D) [Friedrich 2001]; 0.00098 mM for S-2366 (pH 7.4, 37°C, mutant K37S/K38Q/K39Q) [Friedrich 2001]; 0.39 mM for S-2288 (pH 7.4, 37°C, 100 mM NaCl) [Schmidt 2002]; 0.409 mM for S-2288 (pH 7.4, 37°C, 150 mM NaCl) [Schmidt 2002]; 0.433 mM for S-2288 (pH 7.4, 37°C, 200 mM NaCl) [Schmidt 2002]; 0.683 mM for S-2288 (pH 7.4, 37°C, 20 mM NaCl) [Schmidt 2002]; 0.741 mM for S-2288 (pH 7.4, 37°C, 50 mM NaCl) [Schmidt 2002]; 0.802 mM for S-2288 (pH 7.4, 37°C, 10 mM NaCl) [Schmidt 2002]; 1.606 mM for S-2288 (pH 7.4, 37°C, 4 mM NaCl) [Schmidt 2002]; 1.723 mM for S-2288 (pH 7.4, 37°C) [Schmidt 2002]; 0.000102 mM for Factor VIIIa (pH 7.2, 37°C, cleavage at Arg336 in A1 subunit) [Varfaj 2006]; kinetics [Khrenov 2006]; kinetics with wild-type and mutant factor VIIIa substrates [Varfaj 2007]; 0.0001 mM for Factor VIIIa (pH 7.2, 37°C, activated protein C) [Varfaj 2007]; steady-state kinetics [Yang 2007]; 0.234 mM for SpPCa (pH 7.4, 37°C, recombinant wild-type enzyme) [Yang 2007]; 0.249 mM for SpPCa (pH 7.4, 37°C, recombinant mutant E167A) [Yang 2007]; 0.258 mM for SpPCa (pH 7.4, 37°C, recombinant mutant E170A) [Yang 2007]; kinetics with wild-type and mutant factors Va [Tran 2008]; kinetics of FVa inactivation by aPC [Kim 2010]; 0.0000197 mM for Factor Va (pH 7.4, 22°C) [Kim 2010]
kcat in Homo sapiens: 0.38 s-1 for Benzyloxycarbonyl-Val-Gly-Arg [Stone 1985]; 0.81 s-1 for Toluene-p-sulfonyl-Gly-Pro-Lys [Stone 1985]; 1.9 s-1 for D-Val-cyclohexyl-Ala-Arg [Stone 1985]; 31 s-1 for D-Pro-Phe-Arg [Stone 1985]; 35 s-1 for D-Val-Leu-Arg [Stone 1985]; 53 s-1 for D-Phe-pipecolyl-Arg [Stone 1985]; 87 s-1 for Toluene-p-sulfonyl-Gly-Pro-Arg [Stone 1985]; 200 s-1 for D-Ile-Pro-Arg [Stone 1985]; 0.37 s-1 for Factor VaR506Q [Nicolaes 1995]; 0.96 s-1 for membrane-bound factor Va [Nicolaes 1995]; 44 s-1 for spectrozyme PCa (pH 7.4, 37°C, wildtype plasma enzyme) [Yang 2002]; 47 s-1 for spectrozyme PCa (pH 7.4, 37°C, wildtype enzyme, recombinant expressed and mutant R74A) [Yang 2002]; 48 s-1 for spectrozyme PCa (pH 7.4, 37°C, mutant K78A and mutant R75A) [Yang 2002]; 70 s-1 for S-2366 (pH 7.4, 37°C, wild type) [Friedrich 2001]; 71 s-1 for S-2366 (pH 7.4, 37°C, mutant K37S/K38Q/K39Q/K62N/K63D) [Friedrich 2001]; 75 s-1 for S-2366 (pH 7.4, 37°C, mutant K37S/K38Q/K39Q) [Friedrich 2001]; 76 s-1 for S-2366 (pH 7.4, 37°C, mutant R74Q) [Friedrich 2001]; 78 s-1 for S-2366 (pH 7.4, 37°C, mutant K62N/K63D) [Friedrich 2001]; 33.1 s-1 for SpPCa (pH 7.4, 37°C, recombinant wild-type enzyme) [Yang 2007]; 34 s-1 for SpPCa (pH 7.4, 37°C, recombinant mutant E167A) [Yang 2007]; 35 s-1 for SpPCa (pH 7.4, 37°C, recombinant mutant E170A) [Yang 2007]; 0.395 s-1 for Factor Va (pH 7.4, 22°C) [Kim 2010]
kcat/KM in Homo sapiens: 20000 mM-1 s-1 for Factor Va (pH 7.4, 22°C) [Kim 2010]
Specific activity in Homo sapiens: assay for direct detection of activated protein C in blood [Gruber 1992]; activity with wild-type and mutant factor VIIIa substrates at cleavage site Arg336 and Arg562 [Varfaj 2007]; measurements of modification of gene expression, APC cytoprotective activity, endothelial barrier protection, and anticoagulant activity, overview [Mosnier 2007]; blood clotting activity of wild-type and mutant enzymes in vitro in rat plasma and in vivo in the rat model, overview [Malm 2007]
Function in Homo sapiens: physiological function (activated protein C is a natural anticoagulant protease that displays cytoprotective and antiinflammatory activities and has been demonstrated to reduce mortality of patients with severe sepsis. Protective cross talk between activated protein C and TNF signaling in vascular endothelial cells, overview. APC signaling causes a moderate but significant induction of cell adhesion molecules including VCAM-1 at mRNA and protein levels. Activation of the noncanonical NF-kappaB and ERK1/2 are both pivotal to APC signaling leading to VCAM-1 expression, PAR1 and EPCR equally mediate APC signaling that triggers VCAM-1 expression. APC upregulates TNF receptor-associated factor 2, TRAF2, and phosphorylates NF-kappaB p65 at Ser276 and Ser536 independently of IkappaB degradation, and it shows a regulatory effect on VCAM-1 expression, detailed overview. Ability of APC to activate ERK1/2 in resting cells and to enhance ERK activation in TNF-treated cells, activated ERK1/2 MAPK serves as an antiinflammatory signal in endothelial cells) [Guitton 2011]; physiological function (activated protein C and its cofactor, protein S in the presence of a membrane surface cleaves and inactivates the cofactors of the intrinsic and prothrombinase complexes, factor VIIIa and factor Va, respectively) [Barhoover 2011]; metabolism (the procoagulant role of the protein C pathway may have important implications for the regulation of TF- and TFPI-dependent biologic responses and for fine tuning of the hemostatic balance in the vascular system) [Schuepbach 2011]; a TFPI Lys86Ala mutation between the Kunitz 1 and 2 domains eliminates both cleavage and the enhanced TF activity in response to APC in overexpression studies [Schuepbach 2011]; physiological function (activated protein C upregulates TF activity by endothelial cell protein C receptordependent shedding of the Kunitz 1 domain from membrane-associated TFPI. Exogenous or endogenously generated APC leads to increased TF-dependent factor Xa activity. Induction requires APC's proteolytic activity and binding to endothelial cell protein C receptor but not protease activated receptors, mechanism, overview. APC does not affect total TF antigen expression or the availability of anionic phospholipids on the apical cell membrane) [Schuepbach 2011]; physiological function (activated protein C inhibits high mobility group box 1 signaling in endothelial cells, protective effects of APC are mediated through endothelial cell protein C receptor and protease-activated receptor 1, PAR-1. APC potently inhibits the release of HMGB1, downregulates the expression of HMGB1 receptors, and downregulates the adhesion of the monocytic cell line, THP-1, to HMGB1-activated endothelial cells, and it also down-regulates the cell surface expression of all 3 HMGB1 receptors in endothelial cells) [Bae 2011]
Function in Homo sapiens: malfunction (severe thrombophilia occurs with deficiencies in phosphatidylcholine or phosphatidylserine and with a mutation in factor Va that prevents its inactivation by APC, known as Factor V Leiden) [Gramling 2010]; physiological function (activated protein C is an anticoagulant serine protease with non-hemostatic functions related to inflammation, cell survival, and cell migration. Activated protein C enhances cell motility of endothelial cells and MDA-MB-231 breast cancer cells by intracellular signal transduction, mechanism by which APC promotes angiogenesis and breast cancer invasion, overview. APC activation of matrix metalloproteases 2 and/or 9 is necessary but not sufficient to increase invasion, and APC does not utilize the endogenous plasminogen activation system to increase invasion. APC activates the ERK, Akt, and NFkappaB, but not the JNK pathway to promote MDA-MB-231 cell motility. APC proteolytically inactivates factors Va and VIIIa in the presence of protein S. APC forms a stable complex with PAI-1, thereby removing a potent inhibitor of urokinase plasminogen activator, EC 3.4.21.73, from the system. APC promotes MDA-MB-231 breast cancer cell invasion through EPCR and PAR-1, and MDA-MB-231 cell chemotaxis through MAPK and PI3K/Akt activation) [Gramling 2010]; physiological function (activated protein C inhibits bisphosphonate-induced endothelial cell death via the endothelial protein C receptor and nuclear factor-kappaB pathways, protective effects and mechanism, overview. APC inhibits induction of cell death by alendronate, zoledronate, and pamidronate, and diminishes activation of caspase-3 by the bisphosphonates) [Seol 2011]; physiological function (APC inhibits activation of caspase-3, -8, and -9 by hypoxia) [Du 2011]; metabolism (the protein C pathway plays a key role in blood coagulation and inflammation) [Sen 2010]; APC generation is dependent on protein C binding to endothelial cell protein C receptor, EPCR, and thrombin binding to thrombomodulin [Sen 2010]; physiological function (activated protein C downregulates thrombin formation through proteolytic inactivation of factor Va and factor VIIIa, the anticoagulant activity may be important for in vivo regulation of thrombin formation) [Nicolaes 2010]; physiological function (activated protein C is a natural anticoagulant with anti-inflammatory and endothelial barrier protective properties, which significantly increases the barrier impedance of keratinocyte monolayers, overview. APC also increases junction proteins zona occludens, claudin-1 and VE-cadherin. APC activates Tie2, via a mechanism requiring, in sequential order, the receptors, endothelial protein C receptor, protease activated receptor-1, and EGF receptor, which selectively enhances the PI3K/Akt signaling to enhance junctional complexes and reduce keratinocyte permeability. Inhibition of Tie2 by its peptide inhibitor or small interfering RNA abolishes the barrier protective effect of APC on keratinocytes, as well as inhibition of the activation of Akt, but not ERK) [Xue 2011]
Function in Homo sapiens: physiological function (treatment with recombinant activated protein C reduces the activation of splenic dendritic cells as well as systemic inflammation in MRL-Fas(lpr) mice. Activated protein C attenuates systemic lupus erythematosus and lupus nephritis in autoimmune female MRL-Fas(lpr) mice injected with recombinant human activated protein C, overview. Activated protein C treatment significantly suppresses lupus nephritis as evidenced by decrease in activity index, glomerular IgG and complement C3 deposits, macrophage counts, as well as intrarenal IL-12 expression. Further, activated protein C attenuates cutaneous lupus and lung disease as compared with vehicle-treated MRL-Fas(lpr) mice. In addition, parameters of systemic autoimmunity, such as plasma cytokine levels of IL-12p40, IL-6, and CCL2/MCP-1, and numbers of B cells and plasma cells in spleen are suppressed by activated protein C) [Lichtnekert 2011]; physiological function (activated protein C modulates inflammation, apoptosis and tissue factor procoagulant activity by regulating endoplasmic reticulum calcium depletion in blood monocytes. Protective effects of APC treatment in severe sepsis. APC decreases phosphorylated eukaryotic translational initiation factor 2alpha and C/EBP homologous protein levels induced by thapsigargin. APC inhibits thapsigargin-induced ER Ca2+ flux and reactive oxygen species generation. Functionally, APC diminishes thapsigargin-induced caspase-3 activity and degradation of the nuclear factor kappaB inhibitor IkappaBalpha. Furthermore, APC dampens the induction of tissue factor procoagulant activity facilitated by thapsigargin, and APC dampens unfolded protein response activation) [Toltl 2011]; physiological function (activated protein C promotes fibrinolysis while inhibiting coagulation and inflammation. Although aPC does not affect ET-1-dependent sinusoidal vasoconstriction, it induces hepatoprotective effects via enhanced red blood cell velocity. aPC ameliorates ET-1-dependent changes in hepatic microcirculation and improves hepatic function in the setting of sepsis in rats) [Keller 2011]; physiological function (activated protein C is a serine protease that downregulates coagulation by proteolytically inactivating cofactors FVa and factor VIIIa, activated protein C proteolytically inactivates factor Va and thereby down regulates prothrombinase. Prothrombinase is inactivated by aPC during prothrombin activation much more slowly than Factor Va is inactivated in the absence of Factor Xa and prothrombin) [Kim 2010]
Function in Homo sapiens: function relationships of APC, overview. Presence of the APC cofactor, protein S, thrombomodulin, endothelial protein C receptor and a phospholipid surface are important for the expression of anticoagulant APC activity. Two or three cation binding-sites in the Gla-domain are occupied, resulting in a conformational change of the Gla-domain. Second, a group of four or five divalent cation binding sites with a high specificity for Ca2+ become occupied, enabling binding of the protein to acidic phosphalipid vesicles. Ca2+ interactions are essential for the anticoagulant functions of APC and are influenced by mutations in different regions of the Gla-domain. Residues R15, C22 and Gla-residues 6, 7, 16, 20, 25, 26 and 29 are thus absolutely required for APCs anticoagulant function [Wildhagen 2011]; physiological function (protein C is the central enzyme of the natural anticoagulant pathway, its activated form activated protein C is able to proteolyse non-active as well as active coagulation factors V and VIII in a protein S and factor V dependent manner, mechanism, overview. Proteolysis renders these cofactors inactive, resulting in an attenuation of thrombin formation and overall downregulation of coagulation. The activated enzyme also has direct cytoprotective effects on cells, since it is able to protect the endothelial barrier function and expresses anti-inflammatory and anti-apoptotic activities. Both the protease activated receptor 1 and EPCR are essential for the cytoprotective activity of APC. Also other receptors like sphingosine 1-phosphate receptor 1, Cd11b/CD18 and tyrosine kinase with immunoglobulin-like and EGFlike domains 2 are likewise important for APC signalling. The N-terminal Gla-domain, residues 1-45, confers protein C its membrane and EPCR binding capacity and contributes to the binding between APC and protein S, the C-terminus of the Gla-domain, residues 25-45, and particularly D35, D36, L38 and A39 were shown to interact with protein S) [Wildhagen 2011]; residues Arg336 and Arg562 are involved in the catalytic mechanism [Deangelis 2011]; physiological function (activated protein C has anti-apoptotic effects and improves survival in sepsis, activated protein C prevents endothelial cell apoptosis, induced by serum from patients with malaria or sepsis. Activated protein C alone lowers the endothelial cell apoptosis rate from 48% to 38% in the presence of patient serum, In combination with ascorbic acid, activated protein C lowers the apoptosis rate to 25% and in combination with ulinastatin to 23%) [Hemmer 2011]
Function in Homo sapiens: physiological function (direct cytoprotective activities of activated protein C on cells convey therapeutic, relevant, beneficial effects in injury and require the endothelial protein C receptor and protease activated receptor 3, PAR3. In vivo, the enzyme-derived PAR3 tethered-ligand peptide, but not the thrombin-derived PAR3 peptide, blunts vascular endothelial growth factor-induced vascular permeability) [Burnier 2013]; physiological function (activated protein C is an important factor in the anticoagulant system. It also regulates amyloid beta secretion by shifting amyloid beta precursor protein processing from the amyloidogenic pathway toward the nonamyloidogenic pathway. ADAM-10 expression is increased by the enzyme and inhibits amyloid beta secretion by stimulating activity of alpha-secretase, expression of presenilin-1 is not influenced by the enzyme in SH-SY5Ycells) [Li 2014]; physiological function (the activated protein C plays a central role in physiological anticoagulation, and has potent anti-inflammatory mediator and cytoprotective properties. Activated protein C is a cytoprotective anticoagulant that can promote cutaneous healing. The enzyme favorably regulates MG63 viability and differentiation toward bone growth. Bisphosphonates alendronate, zoledronate or pamidronate induce MG-63 cell death in a dose- and time-dependent manner. Pamidronate- and zoledronate-related cell death is prevented by the enzyme treatment, but cell death induced by alendronate is accelerated by the enzyme. The enzyme induces MG-63 cell differentiation that is enhanced by alendronate, but inhibited by pamidronate or zoledronate. Endothelial protein C receptor is expressed by MG-63 cells and mediates the protective effect of the enzyme on zoledronate-induced viability. Expression of type 1 collagen and endothelial protein C receptor is induced by activated protein C treatment in MG-63 cells) [Lee 2013]; physiological function (activated protein C is a natural anticoagulant with strong cyto-protective and anti-inflammatory properties and inhibits pancreatic islet inflammation, stimulates T regulatory cells, and prevents diabetes when regularly injected into non-obese diabetic BALB/c mice, islets of which exhibit markedly increased expression of insulin, aPC/protein C, endothelial protein C receptor, and matrix metalloproteinase-2. Culture of non-obese diabetic mouse spleen cells with the recombinant human enzyme reduces the secretion of inflammatory cytokines interleukin-1beta and interferon-beta1 but increases interleukin-2 and transforming growth factor-beta1, two cytokines required for Treg differentiation, overview) [Xue 2012]
Function in Homo sapiens: malfunction (naturally occuring mutation G216D in the specificity pocket of the enzyme causes protein C deficiency. Superposition of the integrin binding motifs in wild-type and mutant forms suggests that the interaction with integrin can still occur and thus the mutant is likely to retain its antiseptic function related to the neutrophyl integrin binding) [D'Ursi 2015]; molecular model of the complex of APC with alphaVbeta3 integrin obtained by protein-protein docking approach, molecular dynamics and docking simulation of natural mutant G216D of activated protein C with impaired protease activity, implications for integrin-mediated antiseptic function, overview [D'Ursi 2015]; physiological function (the enzyme has anticoagulant function in the coagulation system counteracting apoptosis and inflammation in cells. the antiseptic activity of the enzyme is mediated by its binding to leukkocyte integrins, the integrin-binding motif of the enzyme locates at the N-terminus of the catalytic chain) [D'Ursi 2015]; physiological function (the enzyme is a major regulator of blood coagulation by inactivating factors Va and VIIIa. O-ghrelin(15) has no effect) [Satou 2015]; physiological function (activated protein C induces endoplasmic reticulum stress and attenuates lipopolysaccharide-induced apoptosis both mediated by glycogen synthase kinase-3beta. Activated protein C elicits a rise in glucose-regulated protein 78 and glycogen synthase kinase-3beta and inhibits apoptosis in human umbilical vein endothelial cells induced by lipopolysaccharide. Calcium inhibition does not alter the antiapoptotic effect of activated protein C) [Luo 2012]; physiological function (activated protein C is a natural anticoagulant that exerts anti-inflammatory and cytoprotective effects in various diseases via endothelial protein C receptor and proteinase-activated receptor-mediated pathways. Activated protein C inhibits proliferation and tumor necrosis factor alpha-stimulated activation of p38, c-Jun NH2-terminal kinase, and Akt in rheumatoid synovial fibroblasts. The enzyme induces the phosphorylation of extracellular signal-regulated protein kinase and enhances expression of p21 and p27 in a dose-dependent manner in rheumatoid synovial fibroblasts. The enzyme stimulates proliferation of normal human dermal fibroblasts by up to 60%, but robustly downregulates proliferation of rheumatoid synovial fibroblasts) [Julovi 2013]; physiological function (microvascular thrombosis occurs in severe acute pancreatitis, injection of recombinnat activated protein C in a rat model does not modify coagulation parameters or lead to hemorrhage but ameliorates pancreatic injury with preservation of IkappaB and reduction of NF-kappaB p65 and modulation of apoptosis, overview) [Babu 2012]

References:
[Stone 1985] Stone, S.R.; Hofsteenge, J. Specificity of activated human protein C (1985), Biochem. J., 230, 497-502.
[Nicolaes 1995] Nicolaes, G.A.F.; Tans, G.; Thomassen, C.L.G.D.; Hemker, H.C.; Pabinger, I.; Varadi, K.; Schwarz, H.P.; Rosing, J. Peptide bond cleavages and loss of functional activity during inactivation of factor Va and factor VaR506Q by activated protein C (1995), J. Biol. Chem., 270, 21158-21166.
[Gruber 1992] Gruber, A.; Griffin, J.H. Direct detection of activated protein C in blood from human subjects (1992), Blood, 79, 2340-2348.
[Yang 2002] Yang, L.; Manithody, C.; Rezaie, A.R. Contribution of basic residues of the 70-80-loop to heparin binding and anticoagulant function of activated protein C (2002), Biochemistry, 41, 6149-6157.
[Friedrich 2001] Friedrich, U.; Blom, A.M.; Dahlbaeck, B.; Villoutreix, B.O. Structural and energetic characteristics of the heparin-binding site in antithrombotic protein C (2001), J. Biol. Chem., 276, 24122-24128.
[Schmidt 2002] Schmidt, A.E.; Padmanabhan, K.; Underwood, M.C.; Bode, W.; Mather, T.; Bajaj, S.P. Thermodynamic linkage between the S1 site, the Na+ site, and the Ca2+ site in the protease domain of human activated protein C (APC). Sodium ion in the APC crystal structure is coordinated to four carbonyl groups from two separate loops (2002), J. Biol. Chem., 277, 28987-28995.
[Varfaj 2006] Varfaj, F.; Neuberg, J.; Jenkins, P.V.; Wakabayashi, H.; Fay, P.J. Role of P1 residues Arg336 and Arg562 in the activated-Protein-C-catalysed inactivation of Factor VIIIa (2006), Biochem. J., 396, 355-362.
[Khrenov 2006] Khrenov, A.V.; Ananyeva, N.M.; Saenko, E.L. Role of the B domain in proteolytic inactivation of activated coagulation factor VIII by activated protein C and activated factor X (2006), Blood Coagul. Fibrinolysis, 17, 379-388.
[Varfaj 2007] Varfaj, F.; Wakabayashi, H.; Fay, P.J. Residues surrounding Arg336 and Arg562 contribute to the disparate rates of proteolysis of factor VIIIa catalyzed by activated protein C (2007), J. Biol. Chem., 282, 20264-20272.
[Yang 2007] Yang, L.; Bae, J.S.; Manithody, C.; Rezaie, A.R. Identification of a specific exosite on activated protein C for interaction with protease-activated receptor 1 (2007), J. Biol. Chem., 282, 25493-25500.
[Mosnier 2007] Mosnier, L.O.; Yang, X.V.; Griffin, J.H. Activated protein C mutant with minimal anticoagulant activity, normal cytoprotective activity, and preservation of thrombin activable fibrinolysis inhibitor-dependent cytoprotective functions (2007), J. Biol. Chem., 282, 33022-33033.
[Tran 2008] Tran, S.; Norstrom, E.; Dahlbaeck, B. Effects of prothrombin on the individual activated protein C-mediated cleavages of coagulation factor Va (2008), J. Biol. Chem., 283, 6648-6655.
[De Nanteuil 2006] De Nanteuil, G.; Gloanec, P.; Beguin, S.; Giesen, P.L.; Hemker, H.C.; Mennecier, P.; Rupin, A.; Verbeuren, T.J. Low molecular weight activated protein C inhibitors as a potential treatment for hemophilic disorders (2006), J. Med. Chem., 49, 5047-5050.
[Malm 2007] Malm, K.; Arnljots, B.; Persson, I.M.; Dahlbaeck, B. Antithrombotic and anticoagulant effects of wild type and Gla-domain mutated human activated protein C in rats (2007), Thromb. Res., 120, 531-539.
[Guitton 2011] Guitton, C.; Cottereau, A.; Gerard, N.; Quillard, T.; Chauveau, A.; Devalliere, J.; Tonnerre, P.; Charreau, B. Protective cross talk between activated protein C and TNF signaling in vascular endothelial cells: implication of EPCR, noncanonical NF-kappaB, and ERK1/2 MAP kinases (2011), Am. J. Physiol. Cell Physiol., 300, C833-C842.
[Barhoover 2011] Barhoover, M.A.; Kalafatis, M. Cleavage at both Arg306 and Arg506 is required and sufficient for timely and efficient inactivation of factor Va by activated protein C (2011), Blood Coagul. Fibrinolysis, 22, 317-324.
[Schuepbach 2011] Schuepbach, R.A.; Velez, K.; Riewald, M. Activated protein C up-regulates procoagulant tissue factor activity on endothelial cells by shedding the TFPI Kunitz 1 domain (2011), Blood, 117, 6338-6346.
[Bae 2011] Bae, J.S.; Rezaie, A.R. Activated protein C inhibits high mobility group box 1 signaling in endothelial cells (2011), Blood, 118, 3952-3959.
[Gramling 2010] Gramling, M.; Beaulieu, L.; Church, F. Activated protein C enhances cell motility of endothelial cells and MDA-MB-231 breast cancer cells by intracellular signal transduction (2010), Exp. Cell Res., 316, 314-328.
[Seol 2011] Seol, J.W.; Lee, Y.J.; Jackson, C.J.; Sambrook, P.N.; Park, S.Y. Activated protein C inhibits bisphosphonate-induced endothelial cell death via the endothelial protein C receptor and nuclear factor-kappaB pathways (2011), Int. J. Mol. Med., 27, 835-840.
[Du 2011] Du, Z.J.; Yamamoto, T.; Ueda, T.; Suzuki, M.; Tano, Y.; Kamei, M. Activated protein C rescues the retina from ischemia-induced cell death (2011), Invest. Ophthalmol. Vis. Sci., 52, 987-993.
[Sen 2010] Sen, P.; Sahoo, S.; Pendurthi, U.R.; Rao, L.V. Zinc modulates the interaction of protein C and activated protein C with endothelial cell protein C receptor (2010), J. Biol. Chem., 285, 20410-20420.
[Nicolaes 2010] Nicolaes, G.A.; Bock, P.E.; Segers, K.; Wildhagen, K.C.; Dahlbaeck, B.; Rosing, J. Inhibition of thrombin formation by active site mutated (S360A) activated protein C (2010), J. Biol. Chem., 285, 22890-22900.
[Xue 2011] Xue, M.; Chow, S.O.; Dervish, S.; Chan, Y.K.; Julovi, S.M.; Jackson, C.J. Activated protein C enhances human keratinocyte barrier integrity via sequential activation of epidermal growth factor receptor and Tie2 (2011), J. Biol. Chem., 286, 6742-6750.
[Lichtnekert 2011] Lichtnekert, J.; Rupanagudi, K.V.; Kulkarni, O.P.; Darisipudi, M.N.; Allam, R.; Anders, H.J. Activated protein C attenuates systemic lupus erythematosus and lupus nephritis in MRL-Fas(lpr) mice (2011), J. Immunol., 187, 3413-3421.
[Toltl 2011] Toltl, L.J.; Austin, R.C.; Liaw, P.C. Activated protein C modulates inflammation, apoptosis and tissue factor procoagulant activity by regulating endoplasmic reticulum calcium depletion in blood monocytes (2011), J. Thromb. Haemost., 9, 582-592.
[Keller 2011] Keller, S.A.; Moore, C.C.; Clemens, M.G.; McKillop, I.H.; Huynh, T. Activated protein C restores hepatic microcirculation during sepsis by modulating vasoregulator expression (2011), Shock, 36, 361-369.
[Kim 2010] Kim, P.Y.; Nesheim, M.E. Down regulation of prothrombinase by activated protein C during prothrombin activation (2010), Thromb. Haemost., 104, 61-70.
[Wildhagen 2011] Wildhagen, K.C.; Lutgens, E.; Loubele, S.T.; Ten Cate, H.; Nicolaes, G.A. The structure-function relationship of activated protein C. Lessons from natural and engineered mutations (2011), Thromb. Haemost., 106, 1034-1045.
[Deangelis 2011] Deangelis, J.P.; Varfaj, F.; Wakabayashi, H.; Fay, P.J. The role of P4-P3 residues flanking Arg336 in facilitating activated protein C-catalyzed cleavage and inactivation of factor VIIIa (2011), Thromb. Res., 128, 470-476.
[Hemmer 2011] Hemmer, C.J.; Loebermann, M.; Unverricht, M.; Vogt, A.; Krause, R.; Reisinger, E.C. Activated protein C protects vascular endothelial cells from apoptosis in malaria and in sepsis (2011), Trop. Med. Int. Health, 16, 906-913.
[Bach 2014] Bach, P.; Knerr, L.; Fjellstroem, O.; Hansson, K.; Mattsson, C.; Gustafsson, D. Design, synthesis, and SAR of a series of activated protein C (APC) inhibitors with selectivity against thrombin for the treatment of haemophilia (2014), Bioorg. Med. Chem. Lett., 24, 821-827.
[Burnier 2013] Burnier, L.; Mosnier, L.O. Novel mechanisms for activated protein C cytoprotective activities involving noncanonical activation of protease-activated receptor 3 (2013), Blood, 122, 807-816.
[Li 2014] Li, B.; Yu, D.; Xu, Z. Activated protein C inhibits amyloid beta production via promoting expression of ADAM-10 (2014), Brain Res., 1545, 35-44.
[Lee 2013] Lee, Y.J.; Jeong, J.K.; Seol, J.W.; Xue, M.; Jackson, C.; Park, S.Y. Activated protein C differentially regulates both viability and differentiation of osteoblasts mediated by bisphosphonates (2013), Exp. Mol. Med., 45, e9.
[Xue 2012] Xue, M.; Dervish, S.; Harrison, L.C.; Fulcher, G.; Jackson, C.J. Activated protein C inhibits pancreatic islet inflammation, stimulates T regulatory cells, and prevents diabetes in non-obese diabetic (NOD) mice (2012), J. Biol. Chem., 287, 16356-16364.
[D'Ursi 2015] D'Ursi, P.; Orro, A.; Morra, G.; Moscatelli, M.; Trombetti, G.; Milanesi, L.; Rovida, E. Molecular dynamics and docking simulation of a natural variant of Activated Protein C with impaired protease activity: implications for integrin-mediated antiseptic function (2015), J. Biomol. Struct. Dyn., 33, 85-92.
[Satou 2015] Satou, M.; Nishi, Y.; Hishinuma, A.; Hosoda, H.; Kangawa, K.; Sugimoto, H. Identification of activated protein C as a ghrelin endopeptidase in bovine plasma (2015), J. Endocrinol., 224, 61-73.
[Luo 2012] Luo, L.; Lv, T.; Wang, Q.; Zhang, T.; Gu, X.; Xu, F.; Song, Y. Activated protein C induces endoplasmic reticulum stress and attenuates lipopolysaccharide-induced apoptosis mediated by glycogen synthase kinase-3beta (2012), Mediators Inflamm., 2012, 485279.
[Julovi 2013] Julovi, S.M.; Shen, K.; Mckelvey, K.; Minhas, N.; March, L.; Jackson, C.J. Activated protein C inhibits proliferation and tumor necrosis factor alpha-stimulated activation of p38, c-Jun NH2-terminal kinase (JNK) and Akt in rheumatoid synovial fibroblasts (2013), Mol. Med., 19, 324-331.
[Babu 2012] Babu, B.I.; Genovese, T.; Mazzon, E.; Riccardi, L.; Paterniti, I.; Galuppo, M.; Crisafulli, C.; Siriwardena, A.K.; Cuzzocrea, S. Recombinant human activated protein C (Xigris) attenuates murine cerulein-induced acute pancreatitis via regulation of nuclear factor kappaB and apoptotic pathways (2012), Pancreas, 41, 619-628.